Predicted functions and pathways of MCMs and their neighbor genes in GC (GeneMANIA and DAVID)
Comprehensive Analysis of the Expression and Prognosis for MCMs in Human Gastric Cancer. Fan Guo, et al. Technol Cancer Res Treat. 2020;19:1533033820970688. PMC7658509, F7

Predicted functions and pathways of MCMs and their neighbor genes in GC (GeneMANIA and DAVID). Network of MCMs and their 50 neighbor genes was constructed (A). The cell cycle (B) and purine metabolism (C) pathway regulated by the MCMs in GC.
